MNXR157832: Glutarate hydroxylase

Reaction: glutarate + 2-oxoglutarate + O2 = CO2 + succinate + (S)-2-hydroxyglutarate
Mass and charge balanced.
EC numbers: 1.14.11.64 (glutarate dioxygenase)

The same reaction in each source database:
- BiGG GLUTARH (Glutarate hydroxylase): CO2 CO2 + Succinate + (S)-2-Hydroxyglutarate = 2-Oxoglutarate + O2 O2 + Glutarate
- KEGG R12216 (glutarate,2-oxoglutarate:oxygen oxidoreductase ((S)-2-hydroxyglutarate-forming)): Glutarate + 2-Oxoglutarate + Oxygen <=> (S)-2-Hydroxyglutarate + Succinate + CO2
- MetaCyc RXN0-7316: glutarate + 2-oxoglutarate + dioxygen => (S)-2-hydroxyglutarate + succinate + CO2
- Rhea 13821: glutarate + 2-oxoglutarate + O2 = (S)-2-hydroxyglutarate + succinate + CO2
